bitter taste receptor activity enabled by tas2r genes (D.rerio)
Organism: Danio rerio
Type: Gene Ontology causal activity model
Gene products: tas2r200.2, tas2r201.1, tas2r202, tas2r203

Activities:
1. bitter taste receptor activity, enabled by tas2r202 [direct assay: PMID 33355666]
2. bitter taste receptor activity, enabled by tas2r200.2 [direct assay: PMID 33355666]
3. bitter taste receptor activity, enabled by tas2r201.1 [direct assay: PMID 33355666]
4. bitter taste receptor activity, enabled by tas2r203 [direct assay: PMID 33355666]